MIBiG BGC0001930: pallidocin

Organism: Aeribacillus pallidus (NCBI taxon 33936)
Biosynthetic class: ribosomal, RiPP
Locus: NZ_LVHY01000134.1, positions 2400-7600
Annotation: completeness unknown, quality questionable, entry retired (Duplicate of BGC0001862).

Compounds
- pallidocin

Genes, in cluster order
- A3Q35_RS17335 (WP_066251537.1): pallidocin. predicted role: biosynthetic; domains sublancin
- sunS (A3Q35_RS17340, WP_066251544.1): pallidocin S-glycosyltransferase. predicted role: biosynthetic, additional; domains Glycos_transf_2
- A3Q35_RS17345 (WP_082829620.1): pallidocin leader peptidase/ABC transporter. predicted role: transport; domains Peptidase_C39
- A3Q35_RS17350 (WP_066251542.1): thioredoxin family protein
- A3Q35_RS17355 (WP_133309180.1): disulfide bond formation protein B

References: doi:10.1038/s41467-019-09065-5

See also: BGC0001862